Organism: Methanococcus aeolicus (strain ATCC BAA-1280 / DSM 17508 / OCM 812 / Nankai-3)

Sub-pathway: S-adenosylmethioninamine from S-adenosyl-L-methionine
Step 1 of 1: S-adenosylmethionine decarboxylase proenzyme, gene speH (Maeo_0603), UniProt A6UUL6, EC 4.1.1.50
  S-adenosyl-L-methionine + H(+) = S-adenosyl 3-(methylsulfanyl)propylamine + CO2 [RHEA:15981]
  Cofactors: pyruvate
  Evidence for the pathway: by sequence model

Pathway: S-adenosylmethioninamine biosynthesis (amine and polyamine biosynthesis) in Methanococcus aeolicus (strain ATCC BAA-1280 / DSM 17508 / OCM 812 / Nankai-3).
